FAIM2 (Fas apoptotic inhibitory molecule 2)
Signalling relations curated in SPIKE. Organism: Homo sapiens.

- Upstream: LEF1 activates (+) FAIM2 by transcription regulation [Bucan 2010, PMID 20336373]
- Upstream: NFkB activates (+) FAIM2 by transcription regulation [Beier 2005, PMID 16033886]
- Downstream: FAIM2 inhibits (-) BAX by physical interaction. Possibly indirect?! - Arnon. [Sancho-Martinez 2009, PMID 19221505]
- Interacts with: SREBF1 (IP) [PMID 16713569]; FAS (IP) [PMID 16189514]